Bone Cell Communication Factors Provide a New Therapeutic Strategy for Osteoporosis
Bone Cell Communication Factors Provide a New Therapeutic Strategy for Osteoporosis. Jung Ha Kim, et al. Chonnam Med J. 2020 May;56(2):94-98. PMC7250673, F1

. The dual roles of bone cell communication factors during bone remodeling. The forward Receptor activator of nuclear factor kappa-B ligand (RANKL) signaling pathway originating from osteoblasts is known to induce osteoclast differentiation, and reverse RANKL signaling from osteoclasts also induces osteoblast formation. Several in vitro and in vivo studies have shown that some bone cell communication factors, such as semaphorin 3A (SEMA3A), slit guidance ligand 3 (SLIT3), and collagen triple-helix repeat-containing 1 (CTHRC1), stimulate bone formation while suppressing bone resorption, and other factors, such as semaphorin 4D (SEMA4D) and sclerostin, inhibit bone formation while increasing bone formation. The roles of these bone cell communication factors in both osteoclasts and osteoblasts offer a new strategy for the development of bone disease therapies.

Possible Homo sapiens genes, matched automatically to the figure's text: SEMA3A, SLIT3, CTHRC1, SEMA4D
